Curated chemical-gene interactions, Comparative Toxicogenomics Database
Organism: Homo sapiens

Effects on cell and tissue processes:
- the compound results in increased natural killer cell mediated cytotoxicity, in Lymphocytes (PMID 3081633)

Compound: piriprost (MeSH C035296)
